Biosynthesis of viridicatin-type fungal alkaloids
Enzymatic one-step ring contraction for quinolone biosynthesis. Shinji Kishimoto, et al. Nat Commun. 2018;9:2826. PMC6053404, F1

Biosynthesis of viridicatin-type fungal alkaloids. a Proposed asq biosynthetic pathway in Aspergillus nidulans for the formation of aspoquinolone, and proposed pen/png biosynthetic pathway in Penicillium sp. for the formation of penigequinolone. b Proposed transformation of the non-4′-methoxylated 6,7-bicyclic cyclopeptin 4 to 6,6-bicyclic viridicatin 6. The non-heme dioxygenase AsqJ catalyzes the epoxidation of 4 to yield (–)-cyclopenin 5. Then, the hemocyanin-like AsqI catalyzes the ring contraction in 5 to form 6 via a 6-endo-tet cyclization. c The product methyl isocyanate 7 was trapped by converting it to carbamothioate 9 with thiophenol 8. DMAPP, dimethylallyl pyrophosphate; OPP, diphosphate
